A KEGG ortholog group

Pathways:
- PI3K-Akt signaling pathway (map04151)
- Apelin signaling pathway (map04371)
- Focal adhesion (map04510)
- ECM-receptor interaction (map04512)
- Integrin signaling (map04518)
- Toll-like receptor signaling pathway (map04620)
- GnRH secretion (map04929)
- Human papillomavirus infection (map05165)

The ortholog described above: secreted phosphoprotein 1
KEGG ortholog K06250
Symbol: SPP1, BNSP, OPN

Genes in model organisms:
- Homo sapiens (human): SPP1
- Mus musculus (house mouse): Spp1
- Rattus norvegicus (rat): Spp1

Cross-references:
- GO: 0050840 0005178

References:
- Kiefer MC et al. The cDNA and derived amino acid sequence for human osteopontin. Nucleic Acids Res 17:3306 (1989) PMID:2726470
- Wai PY and Kuo PC. The role of Osteopontin in tumor metastasis. J Surg Res 121:228-41 (2004) doi:10.1016/j.jss.2004.03.028
